SynGO synapse annotation of Atp2b2
GO-CAM causal activity model. Organism: Rattus norvegicus.
Rationale: The rabbit anti-PMCA2w antibody raised against human PMCA2 peptides with C-terminal cysteine residues (PMCA2w: GDGLQLPAADGAAASNAADSC) (Hill et al., 2006) recognizes postsynaptic density structures in hippocampal spines (Fig. 4 a,b). Immunogold / EM.. Experimental description: "Male Sprague-Dawley rats (200-350 g, Charles River, Raleigh, NC, US) ..." p. 989

Annotated activities:
1. activity of Atp2b2 [PMID 20678993]
   occurs in: postsynaptic density membrane (part of glutamatergic synapse (part of hippocampal formation)) [PMID 20678993]

Gene products: Atp2b2